Pathway figure: Vitamin D and Ocular Diseases: A Systematic Review
Paper: Vitamin D and Ocular Diseases: A Systematic Review. Hei-Nga Chan, et al. Int J Mol Sci. 2022 Apr;23(8):4226. PMC9032397, F1
Text mining of the figure suggests these Homo sapiens genes: SAMD9L, CYP2R1, CYP27A1, DBP, CYP27B1, CYP24A1
Text mining of the figure suggests these Mus musculus genes: Cyp2r1, Cyp27a1, Dbp, Cyp27b1, Cyp24a1

Caption: Schematic illustration of vitamin D synthesis pathway. Moreover, 7-dehydrocholesterol in the epidermis layer of skin absorbs UV-B radiation and is converted to pre-vitamin D3. Vitamin D3, by either the isomerization of pre-vitamin D3 in the epidermal basal layers or intestinal absorption from the diet, binds to vitamin D-binding protein (DBP) in the bloodstream, transported to the liver. Vitamin D3 is hydroxylated by 25-hydroxylase or sterol 27-hydroxylase. The resultant calcidiol (25(OH)D3) is 1α-hydroxylated in the kidney by 1α-hydroxylase, yielding biologically active vitamin D (1,25(OH)2D3).
